Curated chemical-gene interactions, Comparative Toxicogenomics Database
Organism: Salmo salar

Effects on cell and tissue processes:
- [Dichlorodiphenyl Dichloroethylene affects regulation of nucleotide metabolic process] which results in decreased abundance of the compound, in Hepatocytes, Cells, Cultured (PMID 29148584)

Compound: Uridine (MeSH D014529)
